Type: small molecule
Organism: Homo sapiens

Curated causal relations that act on it:
ALDH9A1 (4-trimethylaminobutyraldehyde dehydrogenase) up-regulates the quantity of [this small molecule] by chemical modification.
  Evidence (PMID 11802770; Homo sapiens): Aldolytic cleavage of HTML yields 4-trimethylaminobutyraldehyde (TMABA) and glycine, a reaction catalysed by HTML aldolase (HTMLA; EC 4.1.2.'X'). Dehydrogenation of TMABA by TMABA dehydrogenase (TMABA-DH; EC 1.2.1.47) results in the formation of 4-Ntrimethylaminobutyrate (butyrobetaine).

HADH (Hydroxyacyl-coenzyme A dehydrogenase, mitochondrial) up-regulates the quantity of [this small molecule] by chemical modification.
  Evidence (PMID 16176262; Homo sapiens): 3-Hydroxyacyl-CoA dehydrogenase (HAD) functions in mitochondrial fatty acid beta-oxidation by catalyzing the oxidation of straight chain 3-hydroxyacyl-CoAs.

Trifunctional enzyme (complex: HADHA, HADHB) up-regulates the quantity of [this small molecule] by chemical modification.
  Evidence (PMID 29551309; Homo sapiens): The second step in the β-oxidation of fatty acids is the hydration of the trans-double bond to generate a 3-l-hydroxyacyl-coA ester, catalyzed by enoyl-coA hydratase. In the third step, 3-l-hydroxyacyl-coA dehydrogenase catalyzes the oxidation of the 3-l-hydroxyacyl-coA ester to a 3-ketoacyl-coA intermediate while NADH is generated from NAD+. The fourth and final step is the thiolytic cleavage of the chain by a ketothiolase, generating acetyl-coA and a fatty-acyl-coA two carbon atoms shorter. This shortened acyl-coA ester may start again the oxidation cycle. (Fig. 3) In humans, a single enzyme catalyzes the three last steps in the β-oxidation of long-chain fatty acids, the mitochondrial trifunctional protein (MTP) complex

NADH-ubiquinone oxidoreductase-Mitochondrial respiratory chain complex I (complex: NDUFS8, NDUFAB1, NDUFA1, NDUFS4, NDUFB5, NDUFB3, NDUFC1, NDUFA2, NDUFS5, NDUFS7, NDUFS2, NDUFS6, NDUFB1, NDUFS3, NDUFB6, NDUFA3, NDUFB4, NDUFB8, NDUFB2, NDUFA7, NDUFC2, NDUFA10, NDUFB10, MT-ND1, MT-ND2, MT-ND3, MT-ND4L, MT-ND4, MT-ND5, MT-ND6, NDUFB7, NDUFV2, NDUFS1, NDUFV1, NDUFA8, NDUFV3, NDUFA6, NDUFA5, NDUFA9, NDUFA11, NDUFB11, NDUFA13, NDUFA12, NDUFB9) down-regulates the quantity of [this small molecule] by chemical modification.
  Evidence (PMID 12231006; Homo sapiens): The energy-transducing NADH: quinone (Q) oxidoreductase (complex I) is the largest and most complicated enzyme complex in the oxidative phosphorylation system. Complex I is a redox pump that uses the redox energy to translocate H(+) (or Na(+)) ions across the membrane, resulting in a significant contribution to energy production. Complex I is located at an entry point of the electron transport chain and initiates electron transfer by oxidizing NADH and the electrons are transferred to a lipid-soluble electron carrier quinone (coenzyme Q) as an electron acceptor.

Regulated entity: NADH(2-)
Identifier: CHEBI:57945